Receptor: Clec1b
Organism: Mus musculus
Protein name: C-type lectin domain family 1 member B

Ligands in cell-cell communication lists:
1. Pdpn (Podoplanin): listed by ConnectomeDB2025, LIANA mouse consensus; PMID 25458834, 29853539